Pathway figure: Synthesizing and Salvaging NAD+: Lessons Learned from Chlamydomonas reinhardtii
Paper: Synthesizing and Salvaging NAD+: Lessons Learned from Chlamydomonas reinhardtii . Huawen Lin, et al. PLoS Genet. 2010 Sep;6(9):e1001105. PMC2936527, F1
Candidate Homo sapiens genes, from OCR of the figure and alias matching: AFMID, KMO, KYNU, NAMPT, NAPRT

Caption: Enzymes that are present in Chlamydomonas are indicated in blue and enzymes that are absent are indicated in red. Green arrows indicate steps specific to the aspartate pathway; dark purple arrows indicate steps specific to the tryptophan pathway; gray arrows indicate steps specific to the 4-step pathway; orange arrows indicate steps specific to the 2-step pathway; black arrows indicate steps that are commonly shared by multiple pathways. Abbreviations: ASO, L-Aspartate oxidase; QS, Quinolinate synthetase; QPT, Quinolinate phosphoribosyltransferase; NMNAT, Nicotinate/nicotinamide mononucleotide adenylyltransferase; NS, NAD+ synthetase; TDO, Tryptophan 2,3-dioxygenase; IDO: Indoleamine 2,3-dioxygenase; AFMID, Arylformamidase; KMO, Kynurenine 3-monooxygenase; KYNU, Kynureninase; 3HAO, 3-Hydroxy- anthranilate 3,4-dioxygenase; NAMase, nicotinamidase; NAPRT, nicotinate phosphoribosyltransferase; NAMPT, nicotinamide phosphoribosyltransferase; SIRT, silent information regulator two. Chlamydomonas genes identified in this study are indicated in parentheses.
